mizoribine
Homo sapiens, Comparative Toxicogenomics Database, MeSH C010052

Mizoribine results in increased expression of mRNA:
- IL1B (PMID 29594315)

Interactions in context:
- [mizoribine co-treated with lipopolysaccharide, E. coli O26-B6] results in increased expression of CXCL8 mRNA (PMID 29594315)
